Pathway: L-threonine biosynthesis
Organism: Nitrosomonas eutropha (strain DSM 101675 / C91 / Nm57)

Class: Amino-acid biosynthesis

Sub-pathway: L-threonine from L-aspartate
Step 4 of 5: Homoserine kinase, gene thrB (Neut_0775), UniProt Q0AHY7, EC 2.7.1.39
  L-homoserine + ATP = O-phospho-L-homoserine + ADP + H(+) [RHEA:13985]
  Evidence for the pathway: by sequence model
